Phosphorylated MAP kinase kinase MKK2/SSP33 (MAP kinase kinase MKK2/SSP33, MKK2, UniProt P32491)

Organism: Saccharomyces cerevisiae S288C
Modifications: Phosphate on MKK2
EC: 2.7.12.2

Function:
MAPKK involved in the protein kinase C signaling pathway; involved in control of cell integrity; upon activation by Bck1p phosphorylates downstream target, Slt2p; functionally redundant with Mkk1p; MKK2 has a paralog, MKK1, that arose from the whole genome duplication. - Yeast Genome

Regulation:
Phosphorylated serine/threonine-protein kinase BCK1/SLK1/SSP31 activates (+) Phosphorylated MAP kinase kinase MKK2/SSP33